Automatic matches of the figure's words to Homo sapiens gene names (unchecked): BDNF, ADCYAP1, MZB1, ADCYAP1R1, PIK3CA, PIK3CB, PIK3CD, PIK3CG, PIK3R3, PIK3R4, PIK3R5, PIK3R6, PIK3R1, PIK3R2, MAPK1, MAPK3, MAPK11, MAPK12, MAPK13, MAPK14, MAPK8, MAPK9, MAPK10, BCL2, APP, SUCLA2, CAMP

Caption: PACAP binds to PAC1 receptors, activating PI3K/MAPK and cAMP pathways to increase sAPPα, BDNF, and Bcl-2, inhibit caspase-3, and enhance Aβ degradation, collectively reducing apoptosis and Aβ accumulation while promoting neuronal survival and neuroprotection [72]
Paper: Neuropeptides in the Management of Alzheimer’s Disease: From Pathophysiology to Therapeutic Opportunities. Shraddha Tiwari, et al. Int J Mol Sci. 2026 Apr;27(7). PMC13073722, F2
Pathway figure: Neuropeptides in the Management of Alzheimer’s Disease: From Pathophysiology to Therapeutic Opportunities
